Curated chemical-gene interactions, Comparative Toxicogenomics Database
Organism: Mus musculus

Effects on cell and tissue processes:
- Morphine affects the reaction [the compound affects regulation of membrane potential], in Vas Deferens, Myocytes, Smooth Muscle, Cells, Cultured (PMID 7052335)
- Naloxone affects the reaction [the compound affects regulation of membrane potential], in Vas Deferens, Myocytes, Smooth Muscle, Cells, Cultured (PMID 7052335)
- the compound affects regulation of membrane potential, in Vas Deferens, Myocytes, Smooth Muscle, Cells, Cultured (PMID 7052335)

Compound: normorphine (MeSH C010616)
